Pathway figure: Scheme of participation of MC1R in regulation of melanogenesis
Paper: Malignant Melanoma and Melanocortin 1 Receptor. A. A. Rosenkranz, et al. Biochemistry (Mosc). ;78(11):1228-1237. PMC4064721, Fig. 1
Possible Homo sapiens genes, matched automatically to the figure's text: ASIP, MRAP, MC1R, MGRN1, GRK2, GRK6, ARRB1, ARRB2, MITF

Caption: Scheme of participation of MC1R in regulation of melanogenesis. ACTH or α-, β-, or γ-melanocyte-stimulating hormone binding evokes cAMP level increase due to the activation of adenylate cyclase (AC), the induction of MITF, which in turn promotes the expression of a number of proteins including tyrosinase and hence the production of melanin. This pathway is inhibited by extracellular regulators, ASIP via MC1R binding and attractin (ATTR) and β-defensin 3 (BD3), as well as by a variety of intracellular regulatory proteins (MRAP, MGRN1, GRK2). In addition, due to GRK6 phosphorylation and subsequent ARRB2 binding, activated MC1R undergoes endocytosis. In turn, the effect of GRK6 is controlled by competition with ARRB1, which also binds to MC1R but does not induce endocytosis.
